B3galnt1 (MGI:MGI:1349405)
GO-CAM causal activity model. Organism: Mus musculus.

Annotated activities:
- B3galnt1 has N-acetyl-beta-D-glucosaminide beta-(1,3)-galactosyltransferase activity [direct assay: PMID 9417047]
- B3galnt1 acts causally upstream of or within oligosaccharide biosynthetic process [direct assay: PMID 9417047]